Candidate Homo sapiens genes, from OCR of the figure and alias matching: EDN1, EDNRB, EDNRA, GC, PDE5A, NT5C2, PAH

Caption: Clinical treatments and immunotherapy for targeting PAH. At present, the main clinical therapy of PAH is through ET-1, prostacyline, and NO-cyclic guanosine phosphate (cGMP) pathways, mediating vasodilation and resisting proliferation to achieve therapeutic attainment. ET-1 plays a vasoconstriction role by binding endothelin receptor type A and B (ETA and ETB) on PASMCs, which are inhibited by endothelin receptor antagonists. Because of the vasodilating function of prostacycline (PGI2), prostacycline analogs and prostacycline receptor agonists have been developed to alleviate PAH symptoms. The relaxation effect of NO in PASMC is realized by increasing the level of cGMP through activating guanylate cyclase (GC). On account of inhibiting the degradation of cGMP via phosphodiesterase type 5 (PDE5), PDE5 inhibitors have been applied clinically in PAH patients. Immunotherapy shows a promising prospect for PAH treatment, with the vital impact of inflammation in pulmonary vascular dysfunction gradually revealed. Over the years, diverse approaches have been developed to effectively treat this disease, based on the immune cells, inflammatory cytokines, and related signaling pathways. These therapies mainly include inhibitors for immune cells and inflammatory mediators, cytokine receptor antagonists, anti-immune cell monoclonal antibodies, depletion therapy for immune cells, macrophage polarization regulation, and targeting inflammatory pathways like JAK-STAT signaling
Paper: Immunotherapy for Pulmonary Arterial Hypertension: From the Pathogenesis to Clinical Management. Yihan Zhang, et al. Int J Mol Sci. 2024 Aug;25(15). PMC11313500, F4
Pathway figure: Clinical treatments and immunotherapy for targeting PAH
